Curated chemical-gene interactions, Comparative Toxicogenomics Database (part 1 of 7)
Organism: Homo sapiens

The compound results in decreased expression of mRNA:
- ABCC4, ABHD14A, ADAMTS20, ADCYAP1R1, ADGRG2, AFDN-DT, ALDOC, ANKRD26, AOX1, APCDD1, APELA, ARHGEF9, ARL10, ARL9, ARMH4, ARX, ASIC1, ASPHD1, ATG10, ATL3, ATP8A1, AURKA, B9D1, BAG5, BCHE, BCL2L11, BCO1, BCOR, BEND4, BLACAT1, BTN3A1, C22orf39, C2orf68, C3orf70, CA4, CACHD1, CACNB2, CALN1, CAMK2N1, CAPN6, CBX5, CCBE1, CCDC121, CCDC136, CCDC177, CCDC74A, CCNG2, CCNT2, CD82, CDH11, CDH7, CDH9, CELF5, CEP83, CFAP91, CFAP96, CHD9, CHRDL1, CIB1, CIMAP1B, CNFN, CNKSR2, CNTN2, CNTNAP3, CNTNAP3P2, COLGALT2, CTC1, CTDSP1, CTNND2, CXCL12, CXCL6, CXCR4, DAB1, DBR1, DCX, DDIT4L, DENND1B, DGKI, DGKQ, DHRS11, DHX30, DIO3OS, DLG1, DLL1, DOCK6, DOCK7, DORIP1, EBF1, EEF1AKMT2, EEF1AKMT3, EGFL7, EGFR, EID3, EIF2AK4, EIF3E, EIF4E3, ENO3, EPHB1, EPHB2, EPHX2, ERAP1, ERICH1, ETAA1, EXOC7, FAM111B, FAM124A, FAM149A, FANK1, FAT3, FBF1, FBXL14, FBXL17, FBXO3, FBXO9, FDFT1, FEZ1, FEZF2, FGF8, FGF9, FHOD3, FILIP1, FJX1, FRMD3, FRZB, FUT8, FZD10, FZD2, G3BP1, GABRA5, GAL, GALNT14, GALP, GAS1, GCNT1, GFRA1, GLIS3, GLUD2, GNAS-AS1, GNG8, GPM6B, GPX1, GRAMD1C, GRIA3, GRIN2A, GRM3, GTF2H1, GUCY1A2, H2BC21, H2BC5, H3C10 (PMID 26272509)
- HEG1, HES1, HES5, HESX1, HLA-DOA, HMGCS1, HOPX, HS3ST3B1, HSD17B8, HTRA1, HYCC1, ICE2, IFT70A, IGDCC3, IGFBP3, IGFBP5, IGSF5, ING3, INSIG1, IREB2, ITGA4, JADE1, JAZF1, JPH4, KAT6A, KCNK10, KIRREL2, KLF3-AS1, KLHDC8A, KLHDC9, KLHL29, KMT2A, KRAS, LFNG, LHX2, LINC00648, LINC00664, LINC00960, LIX1, LMAN1, LMF1, LMLN, LMO1, LMO3, LRRC34, LRRC3B, LRRC55, LRRTM4, MACROH2A1, MAF, MAN1C1, MAP2K6, MAP6, MAP7, MARCHF1, MATK, MCM7, ME3, MED24, MEIOB, MFAP3L, MFNG, MIER3, MIF4GD, MIR124-2HG, MIR210HG, MKLN1, MMAB, MPI, MRPS14, MSRB3, MTSS1, BLOC1S5, MYCL, MYLK, NADK2, NALF1, NAP1L5, NATD1, NCALD, NCAM1, NCAN, NCOA7, NDP, NDUFB1, NELL2, NEXMIF, NF1, NFASC, NHS, NKAIN3, NOS2, NPHP4, NPTX1, NPY2R, NR2F1, NR2F1-AS1, NRIP3, NRXN3, NSL1, NTN4, NUP160, NUP62CL, OLFM3, OPLAH, OSCP1, PAPLN, PARP16, PAX6, PAXIP1-DT, PBX2, PCDH18, PCDH8, PCSK1, PCSK9, PDCD4-AS1, PDE10A, PDK1, PDZD2, PET117, PHF20L1, PKNOX2, PLD5, PLEKHA3, PLEKHH1, PLXNC1, POU3F1, POU3F2, POU4F1, PPIL2, PPP1R16A, PPP1R1C, PPP2R2B, PRIMA1, PRKCB, PRRX1, PRSS23, PSMB8, PTGS1, PTN, PTRH1, PTX3, PXK, PYGO1, PYM1, RAB33A, RAB3C, RAB40B, RAI2, RBFOX3 (PMID 26272509)
- REPS2, RET, RFLNB, RFX2, RFX4, RGMA, RGMB, RIGI, RIPPLY3, RMST, RND2, RNF125, RSBN1, RSPO2, RSPO3, RUNDC3B, SALL3, SAMD13, SATB2, SCN7A, SCUBE2, SDAD1, SEC24B-AS1, SELENOW, SEPTIN6, SERPINB1, SETD3, SEZ6, SFRP1, SHISAL1, SIX3, SKIDA1, SLC16A7, SLC1A2, SLC25A23, SLC25A43, SLC2A1, SLC39A10, SLC4A8, SLC6A8, SLITRK1, SMARCE1, SMIM14, SMOC1, SNAP23, SNCAIP, SOBP, SOX1, SOX2, SOX21-AS1, SOX2-OT, SOX5, SOX6, SP5, SPIN3, SPIRE1, SPON1, SQLE, SREBF2, SSX2IP, ST6GAL2, STAMBP, STK32A, STOX1, STT3B, SULF1, SUV39H2, SYT9, TAF9B, TCEAL2, TCF25, TEKT2, TFDP2, THAP2, TKFC, TMEM107, TMEM108, TMEM132D, TMEM163, TMEM178A, TMEM218, TMEM231, TMEM35A, TMEM74, TMTC4, TNFRSF19, TOLLIP-DT, TPBG, TRAPPC11, TRMT1L, TRPC4, TSC2, TTYH1, TWIST2, UBE2J1, UBE3D, UBN2, ULK2, UPK1A, VCAM1, VTI1A, WIF1, WNT5B, WSCD1, XPNPEP3, ZBTB16, ZDHHC2, ZEB2, ZFPM2, ZFR2, ZHX1, ZIC1, ZIC5, ZNF174, ZNF214, ZNF287, ZNF382, ZNF385B, ZNF385D, ZNF436-AS1, ZNF521, ZNF599, ZNF704, ZSCAN12, ZSCAN31 (PMID 26272509)
- CDK15, H4C11, MICAL3, MLXIP, MPP7, PPFIA1, PYCR2, REXO1, SYNRG, TBC1D10A, ZAN, ZNF721 (PMID 27188386)

The compound results in increased expression of mRNA:
- ABCB6, ABCG2, ABHD3, ACAD11, ACTA1, ACTC1, ADAM28, ADAMTS1, AJAP1, AKR1C1, AKR1C2, AKR1C3, AMBP, ANK1, ANKRD1, ANKRD36B, ANTXR1, ANXA1, ANXA2, ANXA2P2, ANXA3, ARAP2, ARF1, ARHGAP15, ARHGEF28, ARHGEF40, ARMH1, ARRB1, ASF1A, ASNS, ATF5, ATP8B1, BAG2, BAG3, BAMBI, BCL6, BEND6, BHLHE40, BIK, BLVRB, BMP5, BMP6, BTG2, BTG3, C1S, CA13, CABYR, CALB1, CAMK2D, CAPS2, CARS1, CASP8, CAV2, CC2D1B, CCN2, CDC42BPA, CDH1, CDH6, CDK6, CDKN1A, CEBPB, CEL, CEP85L, CFTR, CHKA, CHODL, CLN3, CLU, COL1A2, COPG2IT1, CPEB2, CPT1A, CTH, CXCR2, CYP1B1, CYTH3, DDIT3, DDR2, DENND2C, DHRS2, DLGAP1-AS2, DLX3, DLX5, DLX6, DUSP14, DUSP5, EFHB, EFNA1, EGF, EPCAM, EPDR1, ERP27, F2RL2, F5, FABP6, FAM110C, FAM169A, FAM219A, FBLIM1, FECH, FOSL1, FOSL2, FOXC1, FTH1, FTL, FTX, GABARAPL1, GABRB3, GADD45A, GALNT3, GARS1, GATA2, GATA3, GCLC, GCLM, GDF15, GINS4, GLS, GPAT3, GPNMB, GREM1, GRHL3, GSR, GUSBP4, HACD1, HAPLN1, HERC2P2, HERC5, HMOX1, HNRNPA2B1, HNRNPU, HPGD, HRH3, HRK, HSPA12A, HSPA1L, HSPA4L, HSPH1, HTATIP2, ICAM1, ICOSLG, ID1, IER3, INHBE, INPP5D, JDP2, KATNBL1, KEAP1, KIF1A, KIF25-AS1 (PMID 26272509)
- KLF5, KLF9, KRT18, KRT8, LAYN, LCN1, LHX8, LIFR, LINC00304, LINC00475, LINC01234, LINC-PINT, LMO7, LNX1, LONRF3, MACC1, MAFG, MAN1A1, MAP1A, MARVELD3, MCC, MCOLN3, MCTP1, MDM2, ME1, MEOX1, MIAT, MIR22HG, MIR570HG, MNX1, MSX1, MSX2, MT1E, MT1F, MT1G, MT1H, MT1HL1, MT1X, MT2A, MUC15, MYLIP, MYOF, N4BP2L2, NABP1, NAT1, NEAT1, NEBL, NECTIN4, NEFM, NFE2L2, NFKBIZ, NHLH2, NLRP7, NMRK1, NOL3, NPPB, NQO1, NSUN6, NXPE3, OVOL1, PALLD, PANX2, PAX7, PCDH10, PELO, PERP, PHLDA2, PIK3C2A, PIR, PKD1L2, PKD1P1, PKP2, PLA2G4A, PLK2, PMAIP1, PPM1D, PRDM1, PRDM5, PRDX1, PRKCH, PSMA5, PSMD11, PSPH, PVT1, PWWP2B, PXDC1, RAB20, RBM11, RBM47, RDH12, REV3L, RGS7, RPRM, S100A14, SAMD4A, SAT1, SBF2, SCN8A, SEMA3C, SEMA6A, SERPINB9, SERPINE1, SERTAD1, SESN2, SFN, SFXN5, SGPP2, SHC1, SHTN1, SIX1, SIX6, SLC10A4, SLC13A4, SLC22A15, SLC27A2, SLC2A3, SLC30A1, SLC30A2, SLC35G2, SLC38A6, SLC3A2, SLC40A1, SLC6A16, SLC7A11, SLC7A5, SLC7A7, SLCO4C1, SLIT2, SMARCA2, SP6, SPANXC, SPHK1, SPP1, SQSTM1, SRXN1, STEAP1, STEAP1B, STK17A, STS, STX3, STYK1, SULT1A1, SULT1A2, SYNE1, SYNPR, SYT2, TACSTD2, TDO2, TES, TEX19 (PMID 26272509)
- TFAP2A, TFAP2B, TFE3, TFPI, THBS1, THSD7A, THUMPD3, TKT, TMED7-TICAM2, TMEM144, TMEM268, CDC50B, TMEM37, TMT1B, TNFSF9, TPD52L1, TPTE2P6, TREX1, TRG-AS1, TRIB3, TRIM73, TRO, TSGA10, TXNL1, TXNRD1, UCHL1, UNKL, USP28, USP43, VGF, VGLL1, VPS13C, WNT6, WWTR1, XIST, YARS1, ZDHHC13, ZFAND6, ZNF750 (PMID 26272509)
- BCAN, C8orf74, CDRT15L2, CREM, DNAH1, FARP2, FOXD2-AS1, GPR25, H1-7, HES7, ICA1L, IL1RN, ITPRID2, LURAP1, MKNK1-AS1, NUTM2B, PGAM5, PMS2P2, RBAK, SCARF2, SFRP5, SLC12A2-DT, SNAI3-AS1, SNORD8, SPOCK2, ST6GALNAC1, STARD10, TET2, VSTM4, ZNF732, ZSCAN23 (PMID 27188386)

The compound results in decreased activity of protein:
- CASP3 (PMID 26272509)
- FUT8 (PMID 12770769)

The compound affects the expression of mRNA:
- ZBTB47 (PMID 26272509)

Interactions in context:
- [NOG protein co-treated with the compound co-treated with dorsomorphin co-treated with 4-(5-benzo(1,3)dioxol-5-yl-4-pyridin-2-yl-1H-imidazol-2-yl)benzamide] results in increased expression of ABCB6 mRNA (PMID 27188386)
- [NOG protein co-treated with the compound co-treated with dorsomorphin co-treated with 4-(5-benzo(1,3)dioxol-5-yl-4-pyridin-2-yl-1H-imidazol-2-yl)benzamide] results in decreased expression of ABCC4 mRNA (PMID 27188386)
- [NOG protein co-treated with the compound co-treated with dorsomorphin co-treated with 4-(5-benzo(1,3)dioxol-5-yl-4-pyridin-2-yl-1H-imidazol-2-yl)benzamide] results in increased expression of ABCG2 mRNA (PMID 27188386)
- [NOG protein co-treated with the compound co-treated with dorsomorphin co-treated with 4-(5-benzo(1,3)dioxol-5-yl-4-pyridin-2-yl-1H-imidazol-2-yl)benzamide] results in decreased expression of ABHD14A mRNA (PMID 27188386)
- [NOG protein co-treated with the compound co-treated with dorsomorphin co-treated with 4-(5-benzo(1,3)dioxol-5-yl-4-pyridin-2-yl-1H-imidazol-2-yl)benzamide] results in increased expression of ABHD3 mRNA (PMID 27188386)
- [NOG protein co-treated with the compound co-treated with dorsomorphin co-treated with 4-(5-benzo(1,3)dioxol-5-yl-4-pyridin-2-yl-1H-imidazol-2-yl)benzamide] results in decreased expression of ACADSB mRNA (PMID 27188386)
- [NOG protein co-treated with the compound co-treated with dorsomorphin co-treated with 4-(5-benzo(1,3)dioxol-5-yl-4-pyridin-2-yl-1H-imidazol-2-yl)benzamide] results in increased expression of ACTA1 mRNA (PMID 27188386)
- [NOG protein co-treated with the compound co-treated with dorsomorphin co-treated with 4-(5-benzo(1,3)dioxol-5-yl-4-pyridin-2-yl-1H-imidazol-2-yl)benzamide] results in increased expression of ACTC1 mRNA (PMID 27188386)
- [NOG protein co-treated with the compound co-treated with dorsomorphin co-treated with 4-(5-benzo(1,3)dioxol-5-yl-4-pyridin-2-yl-1H-imidazol-2-yl)benzamide] results in increased expression of ADAM28 mRNA (PMID 27188386)
- [NOG protein co-treated with the compound co-treated with dorsomorphin co-treated with 4-(5-benzo(1,3)dioxol-5-yl-4-pyridin-2-yl-1H-imidazol-2-yl)benzamide] results in increased expression of ADAMTS1 mRNA (PMID 27188386)
- [NOG protein co-treated with the compound co-treated with dorsomorphin co-treated with 4-(5-benzo(1,3)dioxol-5-yl-4-pyridin-2-yl-1H-imidazol-2-yl)benzamide] results in decreased expression of ADCYAP1R1 mRNA (PMID 27188386)
- [NOG protein co-treated with the compound co-treated with dorsomorphin co-treated with 4-(5-benzo(1,3)dioxol-5-yl-4-pyridin-2-yl-1H-imidazol-2-yl)benzamide] results in decreased expression of ADGRG2 mRNA (PMID 27188386)
- [NOG protein co-treated with the compound co-treated with dorsomorphin co-treated with 4-(5-benzo(1,3)dioxol-5-yl-4-pyridin-2-yl-1H-imidazol-2-yl)benzamide] results in decreased expression of AFDN-DT mRNA (PMID 27188386)
- [NOG protein co-treated with the compound co-treated with dorsomorphin co-treated with 4-(5-benzo(1,3)dioxol-5-yl-4-pyridin-2-yl-1H-imidazol-2-yl)benzamide] results in increased expression of AJAP1 mRNA (PMID 27188386)
- [NOG protein co-treated with the compound co-treated with dorsomorphin co-treated with 4-(5-benzo(1,3)dioxol-5-yl-4-pyridin-2-yl-1H-imidazol-2-yl)benzamide] results in increased expression of AKR1C1 mRNA (PMID 27188386)
- [NOG protein co-treated with the compound co-treated with dorsomorphin co-treated with 4-(5-benzo(1,3)dioxol-5-yl-4-pyridin-2-yl-1H-imidazol-2-yl)benzamide] results in increased expression of AKR1C2 mRNA (PMID 27188386)
- [NOG protein co-treated with the compound co-treated with dorsomorphin co-treated with 4-(5-benzo(1,3)dioxol-5-yl-4-pyridin-2-yl-1H-imidazol-2-yl)benzamide] results in increased expression of AKR1C3 mRNA (PMID 27188386)
- [NOG protein co-treated with the compound co-treated with dorsomorphin co-treated with 4-(5-benzo(1,3)dioxol-5-yl-4-pyridin-2-yl-1H-imidazol-2-yl)benzamide] results in decreased expression of ALDOC mRNA (PMID 27188386)
- [NOG protein co-treated with the compound co-treated with dorsomorphin co-treated with 4-(5-benzo(1,3)dioxol-5-yl-4-pyridin-2-yl-1H-imidazol-2-yl)benzamide] results in increased expression of AMBP mRNA (PMID 27188386)
- [NOG protein co-treated with the compound co-treated with dorsomorphin co-treated with 4-(5-benzo(1,3)dioxol-5-yl-4-pyridin-2-yl-1H-imidazol-2-yl)benzamide] results in increased expression of ANK1 mRNA (PMID 27188386)
- [NOG protein co-treated with the compound co-treated with dorsomorphin co-treated with 4-(5-benzo(1,3)dioxol-5-yl-4-pyridin-2-yl-1H-imidazol-2-yl)benzamide] results in increased expression of ANKRD1 mRNA (PMID 27188386)
- [NOG protein co-treated with the compound co-treated with dorsomorphin co-treated with 4-(5-benzo(1,3)dioxol-5-yl-4-pyridin-2-yl-1H-imidazol-2-yl)benzamide] results in decreased expression of ANKRD18A mRNA (PMID 27188386)
- [NOG protein co-treated with the compound co-treated with dorsomorphin co-treated with 4-(5-benzo(1,3)dioxol-5-yl-4-pyridin-2-yl-1H-imidazol-2-yl)benzamide] results in decreased expression of ANKRD26 mRNA (PMID 27188386)
- [NOG protein co-treated with the compound co-treated with dorsomorphin co-treated with 4-(5-benzo(1,3)dioxol-5-yl-4-pyridin-2-yl-1H-imidazol-2-yl)benzamide] results in increased expression of ANKRD36B mRNA (PMID 27188386)
- [NOG protein co-treated with the compound co-treated with dorsomorphin co-treated with 4-(5-benzo(1,3)dioxol-5-yl-4-pyridin-2-yl-1H-imidazol-2-yl)benzamide] results in decreased expression of ANKRD37 mRNA (PMID 27188386)
- [NOG protein co-treated with the compound co-treated with dorsomorphin co-treated with 4-(5-benzo(1,3)dioxol-5-yl-4-pyridin-2-yl-1H-imidazol-2-yl)benzamide] results in increased expression of ANTXR1 mRNA (PMID 27188386)
- [NOG protein co-treated with the compound co-treated with dorsomorphin co-treated with 4-(5-benzo(1,3)dioxol-5-yl-4-pyridin-2-yl-1H-imidazol-2-yl)benzamide] results in increased expression of ANXA1 mRNA (PMID 27188386)
- [NOG protein co-treated with the compound co-treated with dorsomorphin co-treated with 4-(5-benzo(1,3)dioxol-5-yl-4-pyridin-2-yl-1H-imidazol-2-yl)benzamide] results in increased expression of ANXA2 mRNA (PMID 27188386)
- [NOG protein co-treated with the compound co-treated with dorsomorphin co-treated with 4-(5-benzo(1,3)dioxol-5-yl-4-pyridin-2-yl-1H-imidazol-2-yl)benzamide] results in increased expression of ANXA2P2 mRNA (PMID 27188386)
- [NOG protein co-treated with the compound co-treated with dorsomorphin co-treated with 4-(5-benzo(1,3)dioxol-5-yl-4-pyridin-2-yl-1H-imidazol-2-yl)benzamide] results in increased expression of ANXA3 mRNA (PMID 27188386)
- [NOG protein co-treated with the compound co-treated with dorsomorphin co-treated with 4-(5-benzo(1,3)dioxol-5-yl-4-pyridin-2-yl-1H-imidazol-2-yl)benzamide] results in decreased expression of AOX1 mRNA (PMID 27188386)
- [NOG protein co-treated with the compound co-treated with dorsomorphin co-treated with 4-(5-benzo(1,3)dioxol-5-yl-4-pyridin-2-yl-1H-imidazol-2-yl)benzamide] results in decreased expression of APCDD1 mRNA (PMID 27188386)
- [NOG protein co-treated with the compound co-treated with dorsomorphin co-treated with 4-(5-benzo(1,3)dioxol-5-yl-4-pyridin-2-yl-1H-imidazol-2-yl)benzamide] results in increased expression of APOA2 mRNA (PMID 27188386)
- [NOG protein co-treated with the compound co-treated with dorsomorphin co-treated with 4-(5-benzo(1,3)dioxol-5-yl-4-pyridin-2-yl-1H-imidazol-2-yl)benzamide] results in increased expression of ARAP2 mRNA (PMID 27188386)
- [NOG protein co-treated with the compound co-treated with dorsomorphin co-treated with 4-(5-benzo(1,3)dioxol-5-yl-4-pyridin-2-yl-1H-imidazol-2-yl)benzamide] results in increased expression of ARF1 mRNA (PMID 27188386)
- [NOG protein co-treated with the compound co-treated with dorsomorphin co-treated with 4-(5-benzo(1,3)dioxol-5-yl-4-pyridin-2-yl-1H-imidazol-2-yl)benzamide] results in increased expression of ARHGEF28 mRNA (PMID 27188386)
- [NOG protein co-treated with the compound co-treated with dorsomorphin co-treated with 4-(5-benzo(1,3)dioxol-5-yl-4-pyridin-2-yl-1H-imidazol-2-yl)benzamide] results in increased expression of ARHGEF40 mRNA (PMID 27188386)
- [NOG protein co-treated with the compound co-treated with dorsomorphin co-treated with 4-(5-benzo(1,3)dioxol-5-yl-4-pyridin-2-yl-1H-imidazol-2-yl)benzamide] results in decreased expression of ARHGEF9 mRNA (PMID 27188386)
- [NOG protein co-treated with the compound co-treated with dorsomorphin co-treated with 4-(5-benzo(1,3)dioxol-5-yl-4-pyridin-2-yl-1H-imidazol-2-yl)benzamide] results in decreased expression of ARL10 mRNA (PMID 27188386)
- [NOG protein co-treated with the compound co-treated with dorsomorphin co-treated with 4-(5-benzo(1,3)dioxol-5-yl-4-pyridin-2-yl-1H-imidazol-2-yl)benzamide] results in decreased expression of ARL9 mRNA (PMID 27188386)
- [NOG protein co-treated with the compound co-treated with dorsomorphin co-treated with 4-(5-benzo(1,3)dioxol-5-yl-4-pyridin-2-yl-1H-imidazol-2-yl)benzamide] results in increased expression of ARMH1 mRNA (PMID 27188386)
- [NOG protein co-treated with the compound co-treated with dorsomorphin co-treated with 4-(5-benzo(1,3)dioxol-5-yl-4-pyridin-2-yl-1H-imidazol-2-yl)benzamide] results in decreased expression of ARMH4 mRNA (PMID 27188386)
- [NOG protein co-treated with the compound co-treated with dorsomorphin co-treated with 4-(5-benzo(1,3)dioxol-5-yl-4-pyridin-2-yl-1H-imidazol-2-yl)benzamide] results in decreased expression of ARX mRNA (PMID 27188386)
- [NOG protein co-treated with the compound co-treated with dorsomorphin co-treated with 4-(5-benzo(1,3)dioxol-5-yl-4-pyridin-2-yl-1H-imidazol-2-yl)benzamide] results in increased expression of ASF1A mRNA (PMID 27188386)
- [NOG protein co-treated with the compound co-treated with dorsomorphin co-treated with 4-(5-benzo(1,3)dioxol-5-yl-4-pyridin-2-yl-1H-imidazol-2-yl)benzamide] results in decreased expression of ASIC1 mRNA (PMID 27188386)
- [NOG protein co-treated with the compound co-treated with dorsomorphin co-treated with 4-(5-benzo(1,3)dioxol-5-yl-4-pyridin-2-yl-1H-imidazol-2-yl)benzamide] results in increased expression of ASNS mRNA (PMID 27188386)
- [NOG protein co-treated with the compound co-treated with dorsomorphin co-treated with 4-(5-benzo(1,3)dioxol-5-yl-4-pyridin-2-yl-1H-imidazol-2-yl)benzamide] results in decreased expression of ASPHD1 mRNA (PMID 27188386)
- [NOG protein co-treated with the compound co-treated with dorsomorphin co-treated with 4-(5-benzo(1,3)dioxol-5-yl-4-pyridin-2-yl-1H-imidazol-2-yl)benzamide] results in increased expression of ATF3 mRNA (PMID 27188386)
- [NOG protein co-treated with the compound co-treated with dorsomorphin co-treated with 4-(5-benzo(1,3)dioxol-5-yl-4-pyridin-2-yl-1H-imidazol-2-yl)benzamide] results in increased expression of ATF5 mRNA (PMID 27188386)
- [NOG protein co-treated with the compound co-treated with dorsomorphin co-treated with 4-(5-benzo(1,3)dioxol-5-yl-4-pyridin-2-yl-1H-imidazol-2-yl)benzamide] results in decreased expression of ATG10 mRNA (PMID 27188386)
- [NOG protein co-treated with the compound co-treated with dorsomorphin co-treated with 4-(5-benzo(1,3)dioxol-5-yl-4-pyridin-2-yl-1H-imidazol-2-yl)benzamide] results in decreased expression of ATL3 mRNA (PMID 27188386)
- [NOG protein co-treated with the compound co-treated with dorsomorphin co-treated with 4-(5-benzo(1,3)dioxol-5-yl-4-pyridin-2-yl-1H-imidazol-2-yl)benzamide] results in decreased expression of ATP8A1 mRNA (PMID 27188386)
- [NOG protein co-treated with the compound co-treated with dorsomorphin co-treated with 4-(5-benzo(1,3)dioxol-5-yl-4-pyridin-2-yl-1H-imidazol-2-yl)benzamide] results in increased expression of ATP8B1 mRNA (PMID 27188386)
- [NOG protein co-treated with the compound co-treated with dorsomorphin co-treated with 4-(5-benzo(1,3)dioxol-5-yl-4-pyridin-2-yl-1H-imidazol-2-yl)benzamide] results in increased expression of ATXN2L mRNA (PMID 27188386)
- [NOG protein co-treated with the compound co-treated with dorsomorphin co-treated with 4-(5-benzo(1,3)dioxol-5-yl-4-pyridin-2-yl-1H-imidazol-2-yl)benzamide] results in decreased expression of AURKA mRNA (PMID 27188386)
- [NOG protein co-treated with the compound co-treated with dorsomorphin co-treated with 4-(5-benzo(1,3)dioxol-5-yl-4-pyridin-2-yl-1H-imidazol-2-yl)benzamide] results in decreased expression of B9D1 mRNA (PMID 27188386)
- [NOG protein co-treated with the compound co-treated with dorsomorphin co-treated with 4-(5-benzo(1,3)dioxol-5-yl-4-pyridin-2-yl-1H-imidazol-2-yl)benzamide] results in increased expression of BAG2 mRNA (PMID 27188386)
- [NOG protein co-treated with the compound co-treated with dorsomorphin co-treated with 4-(5-benzo(1,3)dioxol-5-yl-4-pyridin-2-yl-1H-imidazol-2-yl)benzamide] results in increased expression of BAG3 mRNA (PMID 27188386)
- [NOG protein co-treated with the compound co-treated with dorsomorphin co-treated with 4-(5-benzo(1,3)dioxol-5-yl-4-pyridin-2-yl-1H-imidazol-2-yl)benzamide] results in decreased expression of BAG5 mRNA (PMID 27188386)
- [NOG protein co-treated with the compound co-treated with dorsomorphin co-treated with 4-(5-benzo(1,3)dioxol-5-yl-4-pyridin-2-yl-1H-imidazol-2-yl)benzamide] results in increased expression of BAMBI mRNA (PMID 27188386)
- [NOG protein co-treated with the compound co-treated with dorsomorphin co-treated with 4-(5-benzo(1,3)dioxol-5-yl-4-pyridin-2-yl-1H-imidazol-2-yl)benzamide] results in decreased expression of BCHE mRNA (PMID 27188386)
- [NOG protein co-treated with the compound co-treated with dorsomorphin co-treated with 4-(5-benzo(1,3)dioxol-5-yl-4-pyridin-2-yl-1H-imidazol-2-yl)benzamide] results in decreased expression of BCL2L11 mRNA (PMID 27188386)
- [NOG protein co-treated with the compound co-treated with dorsomorphin co-treated with 4-(5-benzo(1,3)dioxol-5-yl-4-pyridin-2-yl-1H-imidazol-2-yl)benzamide] results in increased expression of BCL6 mRNA (PMID 27188386)
- [NOG protein co-treated with the compound co-treated with dorsomorphin co-treated with 4-(5-benzo(1,3)dioxol-5-yl-4-pyridin-2-yl-1H-imidazol-2-yl)benzamide] results in decreased expression of BCOR mRNA (PMID 27188386)
- [NOG protein co-treated with the compound co-treated with dorsomorphin co-treated with 4-(5-benzo(1,3)dioxol-5-yl-4-pyridin-2-yl-1H-imidazol-2-yl)benzamide] results in decreased expression of BEND4 mRNA (PMID 27188386)
- [NOG protein co-treated with the compound co-treated with dorsomorphin co-treated with 4-(5-benzo(1,3)dioxol-5-yl-4-pyridin-2-yl-1H-imidazol-2-yl)benzamide] results in increased expression of BEND6 mRNA (PMID 27188386)
- [NOG protein co-treated with the compound co-treated with dorsomorphin co-treated with 4-(5-benzo(1,3)dioxol-5-yl-4-pyridin-2-yl-1H-imidazol-2-yl)benzamide] results in decreased expression of BEST4 mRNA (PMID 27188386)
- [NOG protein co-treated with the compound co-treated with dorsomorphin co-treated with 4-(5-benzo(1,3)dioxol-5-yl-4-pyridin-2-yl-1H-imidazol-2-yl)benzamide] results in increased expression of BHLHE40 mRNA (PMID 27188386)
- [NOG protein co-treated with the compound co-treated with dorsomorphin co-treated with 4-(5-benzo(1,3)dioxol-5-yl-4-pyridin-2-yl-1H-imidazol-2-yl)benzamide] results in increased expression of BIK mRNA (PMID 27188386)
- [NOG protein co-treated with the compound co-treated with dorsomorphin co-treated with 4-(5-benzo(1,3)dioxol-5-yl-4-pyridin-2-yl-1H-imidazol-2-yl)benzamide] results in decreased expression of BLOC1S5 mRNA (PMID 27188386)
- [NOG protein co-treated with the compound co-treated with dorsomorphin co-treated with 4-(5-benzo(1,3)dioxol-5-yl-4-pyridin-2-yl-1H-imidazol-2-yl)benzamide] results in increased expression of BLVRB mRNA (PMID 27188386)
- [NOG protein co-treated with the compound co-treated with dorsomorphin co-treated with 4-(5-benzo(1,3)dioxol-5-yl-4-pyridin-2-yl-1H-imidazol-2-yl)benzamide] results in increased expression of BMP5 mRNA (PMID 27188386)
- [NOG protein co-treated with the compound co-treated with dorsomorphin co-treated with 4-(5-benzo(1,3)dioxol-5-yl-4-pyridin-2-yl-1H-imidazol-2-yl)benzamide] results in increased expression of BMP6 mRNA (PMID 27188386)
- [NOG protein co-treated with the compound co-treated with dorsomorphin co-treated with 4-(5-benzo(1,3)dioxol-5-yl-4-pyridin-2-yl-1H-imidazol-2-yl)benzamide] results in increased expression of BTG2 mRNA (PMID 27188386)
- [NOG protein co-treated with the compound co-treated with dorsomorphin co-treated with 4-(5-benzo(1,3)dioxol-5-yl-4-pyridin-2-yl-1H-imidazol-2-yl)benzamide] results in increased expression of BTG3 mRNA (PMID 27188386)
- [NOG protein co-treated with the compound co-treated with dorsomorphin co-treated with 4-(5-benzo(1,3)dioxol-5-yl-4-pyridin-2-yl-1H-imidazol-2-yl)benzamide] results in decreased expression of BTN3A1 mRNA (PMID 27188386)
- [NOG protein co-treated with the compound co-treated with dorsomorphin co-treated with 4-(5-benzo(1,3)dioxol-5-yl-4-pyridin-2-yl-1H-imidazol-2-yl)benzamide] results in increased expression of C11ORF52 mRNA (PMID 27188386)
- [NOG protein co-treated with the compound co-treated with dorsomorphin co-treated with 4-(5-benzo(1,3)dioxol-5-yl-4-pyridin-2-yl-1H-imidazol-2-yl)benzamide] results in increased expression of C1S mRNA (PMID 27188386)
- [NOG protein co-treated with the compound co-treated with dorsomorphin co-treated with 4-(5-benzo(1,3)dioxol-5-yl-4-pyridin-2-yl-1H-imidazol-2-yl)benzamide] results in decreased expression of C22ORF39 mRNA (PMID 27188386)
- [NOG protein co-treated with the compound co-treated with dorsomorphin co-treated with 4-(5-benzo(1,3)dioxol-5-yl-4-pyridin-2-yl-1H-imidazol-2-yl)benzamide] results in decreased expression of C2ORF68 mRNA (PMID 27188386)
- [NOG protein co-treated with the compound co-treated with dorsomorphin co-treated with 4-(5-benzo(1,3)dioxol-5-yl-4-pyridin-2-yl-1H-imidazol-2-yl)benzamide] results in decreased expression of C3ORF70 mRNA (PMID 27188386)
- [NOG protein co-treated with the compound co-treated with dorsomorphin co-treated with 4-(5-benzo(1,3)dioxol-5-yl-4-pyridin-2-yl-1H-imidazol-2-yl)benzamide] results in decreased expression of C9ORF72 mRNA (PMID 27188386)
- [NOG protein co-treated with the compound co-treated with dorsomorphin co-treated with 4-(5-benzo(1,3)dioxol-5-yl-4-pyridin-2-yl-1H-imidazol-2-yl)benzamide] results in increased expression of CA13 mRNA (PMID 27188386)
- [NOG protein co-treated with the compound co-treated with dorsomorphin co-treated with 4-(5-benzo(1,3)dioxol-5-yl-4-pyridin-2-yl-1H-imidazol-2-yl)benzamide] results in increased expression of CABYR mRNA (PMID 27188386)
- [NOG protein co-treated with the compound co-treated with dorsomorphin co-treated with 4-(5-benzo(1,3)dioxol-5-yl-4-pyridin-2-yl-1H-imidazol-2-yl)benzamide] results in decreased expression of CACNB2 mRNA (PMID 27188386)
- [NOG protein co-treated with the compound co-treated with dorsomorphin co-treated with 4-(5-benzo(1,3)dioxol-5-yl-4-pyridin-2-yl-1H-imidazol-2-yl)benzamide] results in decreased expression of CALN1 mRNA (PMID 27188386)
- [NOG protein co-treated with the compound co-treated with dorsomorphin co-treated with 4-(5-benzo(1,3)dioxol-5-yl-4-pyridin-2-yl-1H-imidazol-2-yl)benzamide] results in increased expression of CAMK2D mRNA (PMID 27188386)
- [NOG protein co-treated with the compound co-treated with dorsomorphin co-treated with 4-(5-benzo(1,3)dioxol-5-yl-4-pyridin-2-yl-1H-imidazol-2-yl)benzamide] results in decreased expression of CAMK2N1 mRNA (PMID 27188386)
- [NOG protein co-treated with the compound co-treated with dorsomorphin co-treated with 4-(5-benzo(1,3)dioxol-5-yl-4-pyridin-2-yl-1H-imidazol-2-yl)benzamide] results in increased expression of CAPS2 mRNA (PMID 27188386)
- [NOG protein co-treated with the compound co-treated with dorsomorphin co-treated with 4-(5-benzo(1,3)dioxol-5-yl-4-pyridin-2-yl-1H-imidazol-2-yl)benzamide] results in increased expression of CARS1 mRNA (PMID 27188386)

Compound: p-Chloromercuribenzoic Acid (MeSH D020245)
